Pathway: pyridoxal 5'-phosphate salvage
Organism: Yersinia pestis

Class: Cofactor metabolism

Sub-pathway: pyridoxal 5'-phosphate from pyridoxal
Step 1 of 1: Pyridoxal kinase PdxY, gene pdxY (YPO2368), UniProt Q7CIR8, EC 2.7.1.35
  pyridoxal + ATP = pyridoxal 5'-phosphate + ADP + H(+) [RHEA:10224]
  Cofactors: Mg(2+)
  Evidence for the pathway: by sequence model

Sub-pathway: pyridoxal 5'-phosphate from pyridoxamine 5'-phosphate
Step 1 of 1: Pyridoxine/pyridoxamine 5'-phosphate oxidase, gene pdxH (YPO2370), UniProt Q8ZE19, EC 1.4.3.5
  pyridoxamine 5'-phosphate + O2 + H2O = pyridoxal 5'-phosphate + H2O2 + NH4(+) [RHEA:15817]
  pyridoxine 5'-phosphate + O2 = pyridoxal 5'-phosphate + H2O2 [RHEA:15149]
  Cofactors: FMN
  Function: Catalyzes the oxidation of either pyridoxine 5'-phosphate (PNP) or pyridoxamine 5'-phosphate (PMP) into pyridoxal 5'-phosphate (PLP).
  Evidence for the pathway: by sequence model

Sub-pathway: pyridoxal 5'-phosphate from pyridoxine 5'-phosphate
Step 1 of 1: Pyridoxine/pyridoxamine 5'-phosphate oxidase, gene pdxH (YPO2370), UniProt Q8ZE19, EC 1.4.3.5
  pyridoxamine 5'-phosphate + O2 + H2O = pyridoxal 5'-phosphate + H2O2 + NH4(+) [RHEA:15817]
  pyridoxine 5'-phosphate + O2 = pyridoxal 5'-phosphate + H2O2 [RHEA:15149]
  Cofactors: FMN
  Function: Catalyzes the oxidation of either pyridoxine 5'-phosphate (PNP) or pyridoxamine 5'-phosphate (PMP) into pyridoxal 5'-phosphate (PLP).
  Evidence for the pathway: by sequence model
